MNXR157009: Exchange of 1-Palmitoylglycerophosphoethanolamine

Reaction: 1-hexadecanoyl-sn-glycero-3-phosphoethanolamine (MNXM32511) [side 1] = 1-hexadecanoyl-sn-glycero-3-phosphoethanolamine (MNXM32511) [side 2]
Mass and charge balanced. Transport between compartments.

The same reaction in each source database:
- BiGG EX_pepalm_hs_e (Exchange of 1-Palmitoylglycerophosphoethanolamine): 1-Palmitoylglycerophosphoethanolamine [model boundary] = 1-Palmitoylglycerophosphoethanolamine [extracellular]
- BiGG PELPALM_HSt1e (Transport of 1-Palmitoylglycerophosphoethanolamine, Vescicular): 1-Palmitoylglycerophosphoethanolamine [cytosol] = 1-Palmitoylglycerophosphoethanolamine [extracellular]
- VMH PELPALM_HSt1e: 1-Palmitoylglycerophosphoethanolamine [extracellular] => 1-Palmitoylglycerophosphoethanolamine [cytosol]
